Organism: Homo sapiens

Ligands in cell-cell communication lists:
- CXCL12 (Stromal cell-derived factor 1): listed by Baccin 2019 (via LIANA), CellChatDB (via LIANA), CellChatDB v2, CellPhoneDB (via LIANA), CellTalkDB, Cellinker (via LIANA), ConnectomeDB2025, EMBRACE (via LIANA), Guide to Pharmacology (via LIANA), HPMR (via LIANA), ICELLNET (via LIANA), ICELLNET v2, LIANA consensus, LRdb, NicheNet v1, NicheNet v2, OmniPath ligrecextra, Pavlicev 2017, Ramilowski 2015, Raredon 2019, connectomeDB2020, iTALK; CXCL signalling; secreted signaling; KEGG: hsa04060; Chemokine: CXC; secreted ligand; literature supported; stimulation; cytokine; CXCL; PMID 22633458, 20161793, 24218476, 16107333, 20956518, 23396314, 16940167, 35857509
- CXCL11 (C-X-C motif chemokine 11): listed by Baccin 2019 (via LIANA), CellChatDB (via LIANA), CellChatDB v2, CellPhoneDB (via LIANA), CellPhoneDB v5, CellTalkDB, ConnectomeDB2025, Guide to Pharmacology (via LIANA), ICELLNET (via LIANA), ICELLNET v2, LIANA consensus, LRdb, NicheNet v1, NicheNet v2, OmniPath ligrecextra, Pavlicev 2017, Ramilowski 2015, connectomeDB2020, iTALK; CXCL signalling; secreted signaling; KEGG: hsa04060; Signaling by Chemokines; ligand-receptor; Chemokine: CXC; secreted ligand; literature supported; stimulation; cytokine; PMID 22633458, 20161793, 24218476, 27875312, 29180449, 29386406, 16940167
- MIF (Macrophage migration inhibitory factor): listed by CellChatDB (via LIANA), CellChatDB v2, Cellinker (via LIANA), ConnectomeDB2025, LIANA consensus, NicheNet v2; MIF signalling; secreted signaling; PMID 26175090, 26139098
- TFF3 (Trefoil factor 3): listed by ConnectomeDB2025, LIANA consensus, connectomeDB2020; secreted ligand; PMID 26780310
- ADM (Pro-adrenomedullin): listed by Cellinker (via LIANA), LIANA consensus
- CALCA (Calcitonin gene-related peptide 1): listed by Cellinker (via LIANA), LIANA consensus
- PDYN (Proenkephalin-B): listed by ConnectomeDB2025, NicheNet v1; predicted; PMID 32561830
- (-)-Morphine: listed by MetaLinksDB; metabolite binding; score 382
- 2-Arachidonyl Glycerol ether: listed by MetaLinksDB; metabolite binding; score 205
- AGT (Angiotensinogen): listed by NicheNet v1; predicted
- ANXA1 (Annexin A1): listed by NicheNet v1; predicted
- APLN (Apelin): listed by NicheNet v1; predicted
- APP (Amyloid-beta precursor protein): listed by NicheNet v1; predicted
- Acetaldehyde: listed by MetaLinksDB; metabolite binding; score 322
- Acetylcholine: listed by MetaLinksDB; metabolite activation; score 921
- Adenosine: listed by MetaLinksDB; metabolite binding; score 921
- Alfentanil: listed by MetaLinksDB; metabolite binding; score 273
- Amitriptyline: listed by MetaLinksDB; metabolite binding; score 286
- Amoxapine: listed by MetaLinksDB; metabolite binding; score 214
- Amphetamine: listed by MetaLinksDB; metabolite binding; score 275
- Anandamide: listed by MetaLinksDB; metabolite binding; score 211
- C3 (Complement C3): listed by NicheNet v1; predicted
- C5 (Complement C5): listed by NicheNet v1; predicted
- CCL19 (C-C motif chemokine 19): listed by NicheNet v1; predicted
- CCL20 (C-C motif chemokine 20): listed by NicheNet v1; predicted
- CCL21 (C-C motif chemokine 21): listed by NicheNet v1; predicted
- CCL25 (C-C motif chemokine 25): listed by NicheNet v1; predicted
- CCL27 (C-C motif chemokine 27): listed by NicheNet v1; predicted
- CCL28 (C-C motif chemokine 28): listed by NicheNet v1; predicted
- CCL5 (C-C motif chemokine 5): listed by NicheNet v1; predicted
- CD74 (HLA class II histocompatibility antigen gamma chain): listed by Cellinker (via LIANA)
- CORT (Cortistatin): listed by NicheNet v1; predicted
- CXCL10 (C-X-C motif chemokine 10): listed by NicheNet v1; predicted
- CXCL13 (C-X-C motif chemokine 13): listed by NicheNet v1; predicted
- CXCL16 (C-X-C motif chemokine 16): listed by NicheNet v1; predicted
- CXCL2 (C-X-C motif chemokine 2): listed by NicheNet v1; predicted
- CXCL3 (C-X-C motif chemokine 3): listed by NicheNet v1; predicted
- CXCL5 (C-X-C motif chemokine 5): listed by NicheNet v1; predicted
- CXCL6 (C-X-C motif chemokine 6): listed by NicheNet v1; predicted
- CXCL9 (C-X-C motif chemokine 9): listed by NicheNet v1; predicted
- Carvedilol: listed by MetaLinksDB; metabolite binding; score 274
- Chlorpromazine: listed by MetaLinksDB; metabolite binding; score 267
- Ciprofloxacin: listed by MetaLinksDB; metabolite binding; score 282
- Clenbuterol: listed by MetaLinksDB; metabolite binding; score 276
- Cyclohexylamine: listed by MetaLinksDB; metabolite binding; score 307
- D-Mannose: listed by MetaLinksDB; metabolite binding; score 322
- Desipramine: listed by MetaLinksDB; metabolite binding; score 280
- Dopamine: listed by MetaLinksDB; metabolite binding; score 925
- GAL (Galanin peptides): listed by NicheNet v1; predicted
- Glycine: listed by MetaLinksDB; metabolite binding; score 283
- HEBP1 (Heme-binding protein 1): listed by NicheNet v1; predicted
- Histamine: listed by MetaLinksDB; metabolite binding; score 935; metabolite activation
- INSL5 (Insulin-like peptide INSL5): listed by NicheNet v1; predicted
- KNG1 (Kininogen-1): listed by NicheNet v1; predicted
- MG(0:0/20:4(5Z,8Z,11Z,14Z)/0:0): listed by MetaLinksDB; metabolite binding; score 910
- NMS (Neuromedin-S): listed by NicheNet v1; predicted
- NMU (Neuromedin-U): listed by NicheNet v1; predicted
- NPB (Neuropeptide B): listed by NicheNet v1; predicted
- NPW (Neuropeptide W): listed by NicheNet v1; predicted
- NPY (Pro-neuropeptide Y): listed by NicheNet v1; predicted
- Norepinephrine: listed by MetaLinksDB; metabolite binding; score 922
- Nortriptyline: listed by MetaLinksDB; metabolite binding; score 286
- Oxymetazoline: listed by MetaLinksDB; metabolite binding; score 270
- PA(16:0/16:0): listed by MetaLinksDB; metabolite binding; score 322
- PE(16:0/16:0): listed by MetaLinksDB; metabolite binding; score 322
- PECAM1 (Platelet endothelial cell adhesion molecule): listed by NicheNet v1; predicted
- PENK (Proenkephalin-A): listed by NicheNet v1; predicted
- PF4 (Platelet factor 4): listed by NicheNet v1; predicted
- PMCH (Pro-MCH): listed by NicheNet v1; predicted
- PNOC (Prepronociceptin): listed by NicheNet v1; predicted
- POMC (Pro-opiomelanocortin): listed by NicheNet v1; predicted
- PPBP (Platelet basic protein): listed by NicheNet v1; predicted
- PPY (Pancreatic polypeptide prohormone): listed by NicheNet v1; predicted
- PYY (Peptide YY): listed by NicheNet v1; predicted
- Palmitic acid: listed by MetaLinksDB; metabolite binding; score 467; metabolite activation
- Polyoxyethylene 40 monostearate: listed by MetaLinksDB; metabolite binding; score 287
- Prazosin: listed by MetaLinksDB; metabolite binding; score 366
- Prostaglandin E1: listed by MetaLinksDB; metabolite binding; score 271
- Prostaglandin E2: listed by MetaLinksDB; metabolite binding; score 928
- RLN3 (Relaxin-3): listed by NicheNet v1; predicted
- Retinal: listed by MetaLinksDB; metabolite binding; score 322
- SAA1 (Serum amyloid A-1 protein): listed by NicheNet v1; predicted
- SST (Somatostatin): listed by NicheNet v1; predicted
- Serotonin: listed by MetaLinksDB; metabolite binding; score 928
- Tamsulosin: listed by MetaLinksDB; metabolite binding; score 325
- Thioproperazine: listed by MetaLinksDB; metabolite binding; score 275
- Thymidine: listed by MetaLinksDB; metabolite binding; score 276
- Trazodone: listed by MetaLinksDB; metabolite binding; score 209
- Trehalose: listed by MetaLinksDB; metabolite binding; score 322
- Valsartan: listed by MetaLinksDB; metabolite binding; score 417; metabolite activation
- beta-Ionone: listed by MetaLinksDB; metabolite binding; score 322

Receptor: ACKR3
Protein name: Atypical chemokine receptor 3